KLF9: innate immunity interactions
Curated in InnateDB. Organism: Homo sapiens.

KLF9 interacts with ISG15 (physical association; ISG15 dna). chromatin immunoprecipitation assay, epithelial cell, colorectal adenocarcinoma cell line, PMID 26210742
KLF9 interacts with PPARA (physical association; PPARA dna). chromatin immunoprecipitation assay, hepatocyte, hepatoma cell line, PMID 25686501
KLF9 interacts with PPARD (physical association; PPARD dna). chromatin immunoprecipitation assay, hepatocyte, hepatoma cell line, PMID 25686501
KLF9 interacts with PPARG (physical association). chromatin immunoprecipitation assay, hepatocyte, hepatoma cell line, PMID 25686501